Protein complexes predicted from mass spectrometry experiments, hu.MAP 3.0, confidence level 1 of 6 (1 is the highest)
Organism: Homo sapiens
Each line gives the genes, then the name.

SIVA1, PCNA, PCLAF -> Complex 05320.1
MXI1, MXD3 -> Complex 05321.1
SRSF11, SRRM2 -> Complex 05322.1
CHRNB4, C6orf89, RNF215 -> Complex 05323.1
LYPLA1, ZSCAN26, TRIM11, DMRTB1 -> Complex 05324.1
ANKS6, ANKS3, ZNF214 -> Complex 05325.1
POLA1, POLA2 -> Complex 05326.1
GAMT, ANKRD16 -> Complex 05327.1
SH3BP5, RAB25, RAB11A, RAB11B, WDR44, RAB11FIP2 -> Complex 05328.1
CPNE5, RAD54B -> Complex 05329.1
SSBP1, CLEC1B -> Complex 05330.1
FAAP100, BOLA3, GRK7 -> Complex 05331.1
TSHZ1, TSHZ2 -> Complex 05332.1
GSTA4, STARD6 -> Complex 05333.1
TOP2A, ZNF451 -> Complex 05334.1
IFITM1, CSNK1G2, CSNK1G1, MS4A12 -> Complex 05335.1
ITGB1, ITGA8 -> Complex 05336.1
RRAD, RNF216 -> Complex 05337.1
CPZ, ITIH6 -> Complex 05338.1
ANKS6, ANKS3 -> Complex 05339.1
RUFY3, RUFY1 -> Complex 05340.1
CLK1, RBBP6 -> Complex 05341.1
INPP5A, RABGGTA, PPP1R16A -> Complex 05342.1
HES1, HES6 -> Complex 05343.1
IFITM3, ARL6IP1, RTN1, SVOPL, FAM241B, RTN4, RABAC1 -> Complex 05344.1
FLII, LRRFIP1, CCDC174 -> Complex 05345.1
PLEKHH2, ENTHD1, LRRC45 -> Complex 05346.1
CLEC4G, TEPSIN -> Complex 05347.1
CHI3L2, TBC1D22B -> Complex 05348.1
DEFB125, OSCP1 -> Complex 05349.1
MYL3, MYL6 -> Complex 05350.1
LGALS1, MEGF9 -> Complex 05351.1
CDK10, CCNQ, TTC14 -> Complex 05352.1
SHISA2, PTGES2 -> Complex 05353.1
GPR137B, NELFE, IGHMBP2, XYLT1, NELFCD, NELFB, TMEM141 -> Complex 05354.1
ULK3, KRCC1, ZNF586, GTF2IRD1 -> Complex 05355.1
ZFAND6, ZSCAN31 -> Complex 05356.1
MYO1D, DTD2 -> Complex 05357.1
FAAH, DDOST, TEX2, ATP2A3, OSTC -> Complex 05358.1
FAM234B, ABCD4, SGCE, DEPDC1, ANKH -> Complex 05359.1
